Lipopolysaccharide Biosynthesis (SMP0644782)

Organism: Escherichia coli (strain ATCC 55124 / KO11)
Category: Metabolite Pathway / Metabolic

Summary
E. coli lipid A is synthesized on the cytoplasmic surface of the inner membrane. Starting with either the fructose 6-phosphate produced by glycolysis and pyruvate dehydrogenase or obtained from the interaction with D-fructose interacting with a mannose PTS permease. Fructose 6-phosphate interacts with L-glutamine through a D-fructose-6-phosphate aminotransferase resulting into a L-glutamic acid and a glucosamine 6-phosphate. The latter compound is isomerized through a phosphoglucosamine mutase resulting a glucosamine 1-phosphate. This compound is acetylated, interacting with acetyl-CoA through a bifunctional protein glmU resulting in a Coenzyme A, hydrogen ion and N-acetyl-glucosamine 1-phosphate. The latter interacts with UTP and hydrogen ion through the bifunctional protein glmU resulting in a pyrophosphate and a UDP-N-acetylglucosamine. UDP-N-acetylglucosamine iinteracts with (3R)-3-hydroxymyristoyl-[acp] through an UDP-N-acetylglucosamine acyltransferase resulting in a holo-[acp] and a UDP-3-O[(3R)-3-hydroxymyristoyl]-N-acetyl-alpha-D-glucosamine. The latter continues and reacts with water through UDP-3-O-acyl-N-acetylglucosamine deacetylase resulting in an acetic acid and UDP-3-O-(3-hydroxymyristoyl)-α-D-glucosamine. The latter compound interacts with (3R)-3-hydroxymyristoyl-[acp] through UDP-3-O-(R-3-hydroxymyristoyl)-glucosamine N-acyltransferase releasing a hydrogen ion, a holo-acp and UDP-2-N,3-O-bis[(3R)-3-hydroxytetradecanoyl]-α-D-glucosamine. The latter compound is hydrolase by interacting with water and a UDP-2,3-diacylglucosamine hydrolase resulting in UMP, hydrogen ion and 2,3-bis[(3R)-3-hydroxymyristoyl]-α-D-glucosaminyl 1-phosphate. The latter interacts with a UDP-2-N,3-O-bis[(3R)-3-hydroxytetradecanoyl]-α-D-glucosamine through a lipid A disaccharide synthase resulting in a release of UDP, hydrogen ion and a lipid A disaccharide. The lipid A disaccharide is phosphorylated by an ATP mediated tetraacyldisaccharide 4'-kinase resulting in the release of hydrogen ion and lipid IVA. A D-ribulose 5-phosphate is isomerized with D-arabinose 5-phosphate isomerase 2 resulting in a D-arabinose 5-phosphate. D-arabinose 5-phosphate interacts with water and phosphoenolpyruvic acid through a 3-deoxy-D-manno-octulosonate 8-phosphate synthase resulting in the release of phosphate and 3-deoxy-D-manno-octulosonate 8-phosphate. This compound interacts with water through a 3-deoxy-D-manno-octulosonate 8-phosphate phosphatase thus releasing a phosphate and a 3-deoxy-D-manno-octulosonate. The latter compound interacts with CTP through a 3-deoxy-D-manno-octulosonate cytidylyltransferase resulting in a pyrophosphate and CMP-3-deoxy-α-D-manno-octulosonate. CMP-3-deoxy-α-D-manno-octulosonate and lipid IVA interact with each other through a KDO transferase resulting in CMP, hydrogen ion and alpha-Kdo-(2-->6)-lipid IVA. The latter compound reacts with CMP-3-deoxy-α-D-manno-octulosonate through a KDO transferase resulting in a CMP, hydrogen ion, and a a-Kdo-(2->4)-a-Kdo-(2->6)-lipid IVA. The latter compound can either react with a palmitoleoyl-acp through a palmitoleoyl acyltransferase resulting in the release of a holo-acyl carriere protein and a Kdo2-palmitoleoyl-lipid IVa which in turn reacts with a myristoyl-acp through a myristoyl-acp dependent acyltransferase resulting in a release of a holo-acp and a Kdo2-lipid A, cold adapted, or it can interact with a dodecanoyl-[acp] lauroyl acyltransferase resulting in a holo-[acp] and a (KDO)2-(lauroyl)-lipid IVA. The latter compound reacts with a myristoyl-[acp] through a myristoyl-acyl carrier protein (ACP)-dependent acyltransferase resulting in a holo-[acp], (KDO)2-lipid A. The latter compound reacts with ADP-L-glycero-beta-D-manno-heptose through ADP-heptose:LPS heptosyltransferase I resulting hydrogen ion, ADP, heptosyl-KDO2-lipid A. The latter compound interacts with ADP-L-glycero-beta-D-manno-heptose through ADP-heptose:LPS heptosyltransferase II resulting in ADP, hydrogen ion and (heptosyl)2-Kdo2-lipid A. The latter compound UDP-glucose interacts with (heptosyl)2-Kdo2-lipid A resulting in UDP, hydrogen ion and glucosyl-(heptosyl)2-Kdo2-lipid A. Glucosyl-(heptosyl)2-Kdo2-lipid A (Escherichia coli) is phosphorylated through an ATP-mediated lipopolysaccharide core heptose (I) kinase resulting in ADP, hydrogen ion and glucosyl-(heptosyl)2-Kdo2-lipid A-phosphate. The latter compound interacts with ADP-L-glycero-beta-D-manno-heptose through a lipopolysaccharide core heptosyl transferase III resulting in ADP, hydrogen ion, and glucosyl-(heptosyl)3-Kdo2-lipid A-phosphate. The latter compound is phosphorylated through an ATP-driven lipopolysaccharide core heptose (II) kinase resulting in ADP, hydrogen ion and glucosyl-(heptosyl)3-Kdo2-lipid A-bisphosphate. The latter compound interacts with UDP-alpha-D-galactose through a UDP-D-galactose:(glucosyl)lipopolysaccharide-1,6-D-galactosyltransferase resulting in a UDP, a hydrogen ion and a galactosyl-glucosyl-(heptosyl)3-Kdo2-lipid A-bisphosphate. The latter compound interacts with UDP-glucose through a (glucosyl)LPS α-1,3-glucosyltransferase resulting in a hydrogen ion, a UDP and galactosyl-(glucosyl)2-(heptosyl)3-Kdo2-lipid A-bisphosphate. This compound then interacts with UDP-glucose through a UDP-glucose:(glucosyl)LPS α-1,2-glucosyltransferase resulting in UDP, a hydrogen ion and galactosyl-(glucosyl)3-(heptosyl)3-Kdo2-lipid A-bisphosphate. This compound then interacts with ADP-L-glycero-beta-D-manno-heptose through a lipopolysaccharide core biosynthesis; heptosyl transferase IV; probably hexose transferase resulting in a Lipid A-core. A lipid A-core is then exported into the periplasmic space by a lipopolysaccharide ABC transporter. The lipid A-core is then flipped to the outer surface of the inner membrane by the ATP-binding cassette (ABC) transporter, MsbA. An additional integral membrane protein, YhjD, has recently been implicated in LPS export across the IM. The smallest LPS derivative that supports viability in E. coli is lipid IVA. However, it requires mutations in either MsbA or YhjD, to suppress the normally lethal consequence of an incomplete lipid A . Recent studies with deletion mutants implicate the periplasmic protein LptA, the cytosolic protein LptB, and the IM proteins LptC, LptF, and LptG in the subsequent transport of nascent LPS to the outer membrane (OM), where the LptD/LptE complex flips LPS to the outer surface.

Proteins
Phosphocarrier protein HPr; Pyruvate dehydrogenase

Genes in the diagram
pagP, ptsH

Compounds and other labels in the diagram
(3R)-3-hydroxymyristoyl-[acp] ; (heptosyl)2-Kdo2-lipid A; (KDO)2-(lauroyl)-lipid IVA; (KDO)2-lipid A; 1,2-Diacyl-sn-glycerol (didodecanoyl, n-C12:0); 2,3-bis[(3R)-3-hydroxymyristoyl]-α-D-glucosaminyl 1-phosphate; 3-deoxy-D-manno-octulosonate; 3-deoxy-D-manno-octulosonate 8-phosphate 	; a-Kdo-(2->4)-a-Kdo-(2->6)-lipid IVA; Acetic acid; Acetyl-CoA; Adenosine diphosphate; Adenosine triphosphate; ADP-L-glycero-β-D-manno-heptose; a holo-[acyl-carrier protein]; CMP-3-deoxy-α-D-manno-octulosonate 	; Coenzyme A; Cytidine monophosphate; Cytidine triphosphate; D-Arabinose 5-phosphate; D-Fructose; D-Ribulose 5-phosphate; dodecanoyl-[acp] ; Fructose 6-phosphate; galactosyl-(glucosyl)2-(heptosyl)3-Kdo2-lipid A-bisphosphate 	; galactosyl-(glucosyl)3-(heptosyl)3-Kdo2-lipid A-bisphosphate 	; galactosyl-glucosyl-(heptosyl)3-Kdo2-lipid A-bisphosphate 	; Glucosamine-1P; Glucosamine 6-phosphate; glucosyl-(heptosyl)2-Kdo2-lipid A; glucosyl-(heptosyl)2-Kdo2-lipid A-phosphate; glucosyl-(heptosyl)3-Kdo2-lipid A-bisphosphate 	; glucosyl-(heptosyl)3-Kdo2-lipid A-phosphate; heptosyl-Kdo2-lipid A; Hydrogen Ion; L-Glutamic acid; L-Glutamine; Lipid A;  lipid A-core; lipid A disaccharide 	; lipid IVA;  myristoyl-[acp]; N-Acetyl-glucosamine 1-phosphate; PE(12:0/10:0); Phosphate; Phosphoenolpyruvic acid; phosphoethanolamine-Kdo2-lipid A; Pyrophosphate; UDP-2-N,3-O-bis[(3R)-3-hydroxytetradecanoyl]-α-D-glucosamine; UDP-3-O-(3-hydroxymyristoyl)-α-D-glucosamine; UDP-3-O-[(3R)-3-hydroxymyristoyl]-N-acetyl-α-D-glucosamine; UDP-D-Galacto-1,4-furanose; UDP-α-D-galactose; Uridine 5'-monophosphate; Uridine diphosphate-N-acetylglucosamine; Uridine diphosphate glucose; Uridine triphosphate; Water; α-Kdo-(2→6)-lipid IVA